# CAZyme families acting on galactosaminogalactan

Family to substrate map curated by dbCAN from CAZy.

GH135: alpha-1,4-galactosaminogalactan hydrolase (EC 3.2.1.-); acts on exopolysaccharide galactosaminogalactan (fungal GAG)
GH166: alpha-1,4-galactosaminogalactan hydrolase (EC 3.2.1.-); acts on exopolysaccharide galactosaminogalactan (fungal GAG)
GH114: endo-alpha-1,4-polygalactosaminidase (EC 3.2.1.109); acts on galactosaminogalactan (fungal exopolysaccharide)
CBM87: Binding to alpha-1,4-N-acetylgalactosamine-rich regions of galactosaminogalactan